A compound

Reactions:
this compound + H2O <=> D-Galactosaminoglycan + Acetate (R04146, EC 3.1.1.58)

Name of this compound: N-Acetyl-D-galactosaminoglycan
KEGG compound C04018

Cross-references:
PubChem: 6724
